# Ependymal cells
Organism: Homo sapiens
Source: PanglaoDB, cell type

Members (60):
1. AK7, AK8, ANGPTL2, AQP1, AQP4, CALML4, CATIP, CELSR2, CFAP126, CFAP144P1, CFAP44, CFAP54, CFAP65, CHEK2, CIMAP1B, CIMAP3, CIMIP2B, CROCC, CRYGN, DNAH12, DRC12, DYNLRB2, EFNB3, ENKUR, FAM216B, FOXJ1, GFAP, HDC, HSPA2, IQCG, KRT15, LRRC23, MEIG1, MYB, MYO16, NME9, PCP4L1, PLTP, PLXNB2, PVALB, Q8K4K1, RABL2A, RABL2B, RARRES2, RFX2, RIIAD1, RSPH1, S100B, SIX3, SPEF2
2. SSPOP, STOML3, TEKT1, TEKT4, TM4SF1, TMEM107, TMEM212, TRIM71, USP18, ZMYND10